# (4S,5R)-4,5,6-Trihydroxy-2-iminohexanoate + H2O <=> 2-Dehydro-3-deoxy-D-gluconate + Ammonia
KEGG reaction R10775

[Equation]
(4S,5R)-4,5,6-Trihydroxy-2-iminohexanoate + H2O <=> 2-Dehydro-3-deoxy-D-gluconate + Ammonia

[Compounds]
- H2O (C00001, H2O)
- Ammonia (C00014, NH3)
- 2-Dehydro-3-deoxy-D-gluconate (C00204, C6H10O6)
- (4S,5R)-4,5,6-Trihydroxy-2-iminohexanoate (C20845, C6H11NO5)

[Substrate-product pairs]
- 2-Dehydro-3-deoxy-D-gluconate / (4S,5R)-4,5,6-Trihydroxy-2-iminohexanoate (RC03275)

[Enzymes]
- glucosaminate ammonia-lyase (EC 4.3.1.9)

[Comment]
- PLP-dependent enzyme (see R01544, R10773+R10774+R10775)

[Cross-references]
- RHEA: 49547
